Caption: Schematic biochemical representation of the main altered metabolic pathways 72 h after BLEGI treatment in HCT-116 cells. Red indicates potential upregulated metabolites, while blue indicates potential downregulated metabolites
Paper: Uncovering Metabolic Alterations in HCT-116 Colon Cancer Cells upon Exposure to Bamboo Leaf Extract Obtained from Guadua incana Londoño. Luis Carlos Chitiva, et al. Molecules. 2024 Jul;29(13). PMC11243423, F11
Pathway figure: Schematic biochemical representation of the main altered metabolic pathways 72 h after BLEGI treatment in HCT-116 cells
